Organism: Clostridium kluyveri (strain ATCC 8527 / DSM 555 / NBRC 12016 / NCIMB 10680 / K1)

Member: Pyridoxal 5'-phosphate synthase subunit PdxT, gene pdxT (CKL_2414), UniProt A5MZY0, EC 4.3.3.6, 3.5.1.2
  aldehydo-D-ribose 5-phosphate + D-glyceraldehyde 3-phosphate + L-glutamine = pyridoxal 5'-phosphate + L-glutamate + phosphate + 3 H2O + H(+) [RHEA:31507]
  L-glutamine + H2O = L-glutamate + NH4(+) [RHEA:15889]
  Evidence for the pathway: by sequence model

Pathway: pyridoxal 5'-phosphate biosynthesis (cofactor biosynthesis) in Clostridium kluyveri (strain ATCC 8527 / DSM 555 / NBRC 12016 / NCIMB 10680 / K1).
